EC 2.1.1.319: type I protein arginine methyltransferase (BRENDA) (part 2 of 2)
Reaction: 2 S-adenosyl-L-methionine + [protein]-L-arginine = 2 S-adenosyl-L-homocysteine + [protein]-Nomega,Nomega-dimethyl-L-arginine

Yu, C.H.; Chou, C.C.; Lee, D.Y.; Khoo, K.H.; Chang, G.D. Target identification reveals protein arginine methyltransferase 1 is a potential target of phenyl vinyl sulfone and its derivatives (2018), Biosci. Rep., 38, BSR20171717 .
Organisms: Homo sapiens
Natural substrates and products: 2 S-adenosyl-L-methionine + [histone H4R3]-L-arginine -> 2 S-adenosyl-L-homocysteine + [histone H4R3]-Nomega,Nomega-dimethyl-L-arginine
Inhibitors (-): Bay 11-7082 (inhibits the protein arginine methyltransferase 1 (PRMT1) activity in vitro, and treatment of cells with the inhibitor causes the decline of the levels of protein asymmetric dimethylarginine catalyzed by PRMT1); Bay 11-7085 (inhibits the protein arginine methyltransferase 1 (PRMT1) activity in vitro, and treatment of cells with the inhibitor causes the decline of the levels of protein asymmetric dimethylarginine catalyzed by PRMT1); phenyl vinyl sulfonate (inhibits the protein arginine methyltransferase 1 (PRMT1) activity in vitro, and treatment of cells with the inhibitor causes the decline of the levels of protein asymmetric dimethylarginine catalyzed by PRMT1); phenyl vinyl sulfone (inhibits the protein arginine methyltransferase 1 (PRMT1) activity in vitro, and treatment of cells with the inhibitor causes the decline of the levels of protein asymmetric dimethylarginine catalyzed by PRMT1)
Source tissue: HeLa cell
Names used: PRMT1; protein arginine methyltransferase 1

Plett, K.; Raposo, A.; Bullivant, S.; Anderson, I.; Piller, S.; Plett, J. Root morphogenic pathways in Eucalyptus grandis are modified by the activity of protein arginine methyltransferases (2017), BMC Plant Biol., 17, 62 .
Organisms: Eucalyptus grandis
Natural substrates and products: 2 S-adenosyl-L-methionine + [beta-tubulin]-L-arginine -> 2 S-adenosyl-L-homocysteine + [beta-tubulin]-Nomega,Nomega-dimethyl-L-arginine
Function: physiological function (the enzyme (PRMT1) methylate a number of key proteins and alters the transcription of a variety of genes involved in developmental processes. Appropriate levels of expression of type I PRMTs are necessary for the proper growth and development of Eucalyptus grandis roots. The enzyme (PRMT1) has a key role in root hair initiation and elongation and is involved in the methylation of beta-tubulin, a key protein in cytoskeleton formation)
Names used: Eucgr.C03665.1; PRMT1

Zhang, H.; Han, C.; Li, T.; Li, N.; Cao, X. The methyltransferase PRMT6 attenuates antiviral innate immunity by blocking TBK1-IRF3 signaling (2019), Cell. Mol. Immunol., 16, 800-809 .
Organisms: Mus musculus
Protein: Prmt6 (Q6NZB1)
Function: malfunction (PRMT6-deficient mice exhibit enhanced antiviral innate immunity. PRMT6 deficiency promotes the TBK1-IRF3 interaction and subsequently enhances IRF3 activation and type-I interferon production); physiological function (the enzyme (PRMT6) attenuates antiviral innate immunity by blocking TBK1-IRF3 signaling. Mechanistically, viral infection enhances the binding of PRMT6 to IRF3 and inhibited the interaction between IRF3 and TBK1. This mechanism is independent of PRMT6 methyltransferase activity)
Localisation: cytoplasm
Source tissue: bone marrow-derived macrophage
Names used: PRMT6

Qiao, X.; Kim, D.I.; Jun, H.; Ma, Y.; Knights, A.J.; Park, M.J.; Zhu, K.; Lipinski, J.H.; Liao, J.; Li, Y.; Richard, S.; Weinman, S.A.; Wu, J. Protein arginine methyltransferase 1 interacts with PGC1alpha and modulates thermogenic fat activation (2019), Endocrinology, 160, 2773-2786 .
Organisms: Homo sapiens, Mus musculus
Protein: PRMT1 (Q99873) [Homo sapiens]; Prmt1 (Q9JIF0) [Mus musculus]
Function: malfunction (Prmt1 ablation in adipocytes impairs thermogenic activation induced by cold exposure or beta3-adrenergic stimulation. Loss of enzyme (PRMT1) in mature adipocytes does not affect adipose tissue function at basal level. Loss of PRMT1 or overexpression of PRMT1 does not affect adipogenesis in fat cells) [Mus musculus]; physiological function (enzyme (PRMT1) plays a regulatory role in thermogenic fat function) [Mus musculus]; physiological function (PRMT1 plays a regulatory role in thermogenic fat function) [Homo sapiens]
Source tissue: adipocyte (Prmt1 is highly expressed in major metabolic organs and cell types, including thermogenic fat tissue and adipocytes) [Mus musculus]
Application: medicine (modulating PRMT1 activity may represent new avenues to regulate thermogenic fat and mediate energy homeostasis and may ultimately lead to therapeutic strategies against human obesity and associated metabolic disorders) [Mus musculus, Homo sapiens]
Names used: PRMT1 [Mus musculus, Homo sapiens]; protein arginine methyltransferase 1 [Mus musculus, Homo sapiens]

Zhang, Y.; Wang, D.; Zhang, M.; Wei, H.; Lu, Y.; Sun, Y.; Zhou, M.; Gu, S.; Feng, W.; Wang, H.; Zeng, J.; Gong, A.; Xu, M. Protein arginine methyltransferase 1 coordinates the epithelial-mesenchymal transition/proliferation dichotomy in gastric cancer cells (2018), Exp. Cell Res., 362, 43-50 .
Organisms: Homo sapiens
Protein: PRMT1 (Q99873)
Function: drug target (given the dual functions of PRMT1 (promotion of migration and invasion and inhibition of proliferation in gastric cancer cells), it is a potential drug target of gastric cancer with extreme caution); physiological function (important roles of the enzyme (PRMT1) in progression of gastric cancer. The enzyme is up-regulated and promotes migration, invasion and proliferation in wide range of cancers. PRMT1 promotes migration and invasion and inhibits proliferation in gastric cancer cells,whereas PRMT1 knockdown reverses the above abilities. PRMT1 reduces the expression of epithelial marker E-cadherin and increases the expression of mesenchymal markers including N-cadherin, Vimentin, snail and beta-catenin in gastric cancer cells. PRMT1 silencing promotes the phosphorylation of LATS1, and then induces YAP phosphorylation, while overexpression of PRMT1 down-regulates the phosphorylation of LATS1 and YAP, indicating that PRMT1 inhibits EMT probably via Hippo signaling)
Expression: up-regulated (the enzyme is up-regulated and promotes migration, invasion and proliferation in wide range of cancers)
Source tissue: gastric cancer cell line (AGS, MGC803, BGC823 and SGC7901)
Names used: PRMT1; protein arginine methyltransferase 1

Berberich, H.; Terwesten, F.; Rakow, S.; Sahu, P.; Bouchard, C.; Meixner, M.; Philipsen, S.; Kolb, P.; Bauer, U.M. Identification and insilico structural analysis of Gallus gallus protein arginine methyltransferase 4 (PRMT4) (2017), FEBS open bio, 7, 1909-1923 .
Organisms: Gallus gallus
Protein: A0A2D3I4C6
Natural substrates and products: 2 S-adenosyl-L-methionine + [histone H3R17]-L-arginine -> 2 S-adenosyl-L-homocysteine + [histone H3R17]-Nomega,Nomega-dimethyl-L-arginine
Function: physiological function (protein arginine methyltransferase 4 (PRMT4) is an essential epigenetic regulator of fundamental and conserved processes during vertebrate development, such as pluripotency and differentiation)
Source tissue: macrophage
Names used: PRMT4; protein arginine methyltransferase 4

Adamopoulos, P.G.; Mavrogiannis, A.V.; Kontos, C.K.; Scorilas, A. Novel alternative splice variants of the human protein arginine methyltransferase 1 (PRMT1) gene, discovered using next-generation sequencing (2019), Gene, 699, 135-144 .
Organisms: Homo sapiens
Protein: PRMT1 (Q99873)
Function: physiological function (the enzyme is involved in a variety of processes including transcription, DNA repair, and signal transduction)
Expression: down-regulated (two splice variants of PRMT1 (variants v.1 and v.2) are downregulated in breast cancer)
Source tissue: A-549 cell; ACHN cell; AGS cell; BT-20 cell; BT-474 cell; Caco-2 cell; Caki-1 cell; Colo-205 cell; D-54MG cell; DAUDI cell; DLD-1 cell; DU-145 cell; ES-2 cell; FM3A cell; HCT-116 cell; HEK-293 cell; HeLa cell; Hep-G2 cell; HL-60 cell; HT-29 cell; Huh-7 cell; Ishikawa cell; JURKAT cell; K-562 cell; LNCaP cell; MCF-7 cell; MDA-MB-231 cell; MDA-MB-468 cell; MDAH-2774 cell; OVCAR-3 cell; PC-3 cell; RAJI cell; RCC 786-O cell; REC-1 cell; RKO cell; RT-4 cell; SH-SY5Y cell; SiHa cell; SK-BR-3 cell; SK-UT-1B cell; SKOV-3 cell; SU-DHL-1 cell; SW-620 cell; T-24 cell; T-47D cell; U-251MG cell; U-87MG cell; U-937 cell; ZR-75-1 cell
Cloning: molecular cloning of alternative splice variants of PRMT1 with the use of 3' RACE coupled with next-generation sequencing technology. 58 PRMT1 transcripts are identified, 34 of which are mRNAs encoding protein isoforms, whereas the rest 24 transcripts are candidates for nonsense-mediated mRNA decay
Application: medicine (splive variant PRMT1 v.2 promotes the survival and invasiveness of breast cancer cells, while it could serve as a biomarker of unfavorable prognosis in colon cancer patients)
Names used: PRMT1; protein arginine methyltransferase 1

Hu, S.B.; Xiang, J.F.; Li, X.; Xu, Y.; Xue, W.; Huang, M.; Wong, C.C.; Sagum, C.A.; Bedford, M.T.; Yang, L.; Cheng, D.; Chen, L.L. Protein arginine methyltransferase CARM1 attenuates the paraspeckle-mediated nuclear retention of mRNAs containing IRAlus (2015), Genes Dev., 29, 630-645 .
Organisms: Mus musculus
Protein: Carm1 (Q9WVG6)
Natural substrates and products: 2 S-adenosyl-L-methionine + [coiled-coil domain of p54nrb]-L-arginine -> 2 S-adenosyl-L-homocysteine + [coiled-coil domain of p54nrb]-Nomega,Nomega-dimethyl-L-arginine (the enzyme (CARM1) regulates this nuclear retention pathway at two levels: CARM1 methylates the coiled-coil domain of p54nrb, resulting in reduced binding of p54nrb to mRNAs containing inverted repeated Alu elements (IRAlus), and also acts as a transcription regulator to suppress NEAT1 transcription, leading to reduced paraspeckle formation. These actions of CARM1 work together synergistically to regulate the export of transcripts containing IRAlus from paraspeckles under certain cellular stresses, such as poly(I:C) treatment)
Substrates and products: 2 S-adenosyl-L-methionine + [coiled-coil domain of p54nrb]-L-arginine -> 2 S-adenosyl-L-homocysteine + [coiled-coil domain of p54nrb]-Nomega,Nomega-dimethyl-L-arginine
Function: malfunction (disruption of CARM1 enhances the nuclear retention of mRNAs containing inverted repeated Alu elements (IRAlus)); physiological function (the enzyme (CARM1) regulates this nuclear retention pathway at two levels: CARM1 methylates the coiled-coil domain of p54nrb, resulting in reduced binding of p54nrb to mRNAs containing inverted repeated Alu elements (IRAlus), and also acts as a transcription regulator to suppress NEAT1 transcription, leading to reduced paraspeckle formation. These actions of CARM1 work together synergistically to regulate the export of transcripts containing IRAlus from paraspeckles under certain cellular stresses, such as poly(I:C) treatment)
Source tissue: embryonic fibroblast
Names used: CARM1; coactivator-associated arginine methyltransferase 1

Sun, Y.; Wang, Z.; Yang, H.; Zhu, X.; Wu, H.; Ma, L.; Xu, F.; Hong, W.; Wang, H. The Development of tetrazole derivatives as protein arginine methyltransferase I (PRMT I) inhibitors (2019), Int. J. Mol. Sci., 20, 3840 .
Organisms: Homo sapiens
Protein: PRMT1 (Q99873)
Substrates and products: 2 S-adenosyl-L-methionine + [histone H4 peptide]-L-arginine -> 2 S-adenosyl-L-homocysteine + [histone H4 peptide]-Nomega,Nomega-dimethyl-L-arginine
Inhibitors (-): N,N'-dimethyl-N'-(1-(4-(2,2,2-trifluoroethoxy)phenyl)-1H-tetrazol-5-yl-methyl)ethylenediamine hydrochloride; N,N'-dimethyl-N'-(1-(4-isopropoxyphenyl)-1H-tetrazol-5-yl-methyl)ethylenediamine hydrochloride (non-competitive inhibition pattern with respect to either S-adenosyl-L-methionine or substrate arginine. Potent PRMT1 inhibitor, which can be used as lead compound for further drug discovery); N,N'-dimethyl-N'-(1-(4-trifluoromethoxyphenyl)-1H-tetrazol-5-yl-methyl)ethylenediamine hydrochloride; N-(1-(4-isopropoxyphenyl)-1H-tetrazol-5-yl-methyl)-N-methyl-ethylenediamine hydrochloride; N-aminoethyl-N'-(1-(4-isopropoxyphenyl)-1H-tetrazol-5-yl-methyl)-piperazinehydrochloride; S-adenosyl-L-homocysteine
IC50: 0.00049 mM for S-adenosyl-L-homocysteine (pH and temperature not specified in the publication); 0.0035 mM for N,N'-dimethyl-N'-(1-(4-isopropoxyphenyl)-1H-tetrazol-5-yl-methyl)ethylenediamine hydrochloride (pH and temperature not specified in the publication); 0.01 mM for N-(1-(4-isopropoxyphenyl)-1H-tetrazol-5-yl-methyl)-N-methyl-ethylenediamine hydrochloride (pH and temperature not specified in the publication); 0.0199 mM for N,N'-dimethyl-N'-(1-(4-(2,2,2-trifluoroethoxy)phenyl)-1H-tetrazol-5-yl-methyl)ethylenediamine hydrochloride (pH and temperature not specified in the publication); 0.0238 mM for N,N'-dimethyl-N'-(1-(4-trifluoromethoxyphenyl)-1H-tetrazol-5-yl-methyl)ethylenediamine hydrochloride (pH and temperature not specified in the publication); 0.029 mM for N-aminoethyl-N'-(1-(4-isopropoxyphenyl)-1H-tetrazol-5-yl-methyl)-piperazinehydrochloride (pH and temperature not specified in the publication)
Function: physiological function (dysregulation of PRMT1 is involved in a diverse range of diseases, including cancer)
Names used: PRMT I; protein arginine methyltransferase I

Araoi, S.; Daitoku, H.; Yokoyama, A.; Kako, K.; Hirota, K.; Fukamizu, A. The GATA transcription factor ELT-2 modulates both the expression and methyltransferase activity of PRMT-1 in Caenorhabditis elegans (2018), J. Biochem., 163, 433-440 .
Organisms: Caenorhabditis elegans
Protein: prmt-1 (Q9U2X0)
Inhibitors (-): arginine methylation levels are increased when elt-2 is silenced, implying that erythroid-like transcription factor (ELT)-2 may have ability to inhibit methyltransferase activity of PRMT-1
Function: malfunction (the null mutant of Caenorhabditis elegans prmt-1 is viable with no severe phenotype, despite loss of asymmetric arginine dimethylation); physiological function (the enzyme catalyzes asymmetric arginine dimethylation of cellular proteins and thus modulates various biological processes, including gene regulation, RNA metabolism, cell signaling and DNA repair)
Expression: down-regulated (the GATA transcription factor elt-2 is a positive regulator of Pprmt-1:: gfp expression. elt-2 RNAi decreases endogenous PRMT-1 expression at mRNA and protein levels)
Names used: PRMT-1; protein arginine methyltransferase 1

Patounas, O.; Papacharalampous, I.; Eckerich, C.; Markopoulos, G.S.; Kolettas, E.; Fackelmayer, F.O. A novel splicing isoform of protein arginine methyltransferase 1 (PRMT1) that lacks the dimerization arm and correlates with cellular malignancy (2018), J. Cell. Biochem., 119, 2110-2123 .
Organisms: Homo sapiens
Protein: PRMT1 (Q99873)
Function: physiological function (a splicing isoform is characterized which does not affect the amino-terminus of the protein like the seven known isoforms, but rather lacks exons 8 and 9 which encode the dimerization arm of the enzyme that is essential for enzymatic activity. Consequently, the isoform does not form catalytically active oligomers with the other endogenous PRMT1 isoforms. This isoform is found in a variety of cell lines, but is increased in cell lines of cancer origin or after expression of the EMT-inducing transcriptional repressor Snail1. The novel isoform could act as a modulator of PRMT1 activity in cancer cells by acting as a competitive inhibitor that shields substrates from access to active PRMT1 oligomers)
Names used: PRMT1; protein arginine methyltransferase 1

Li, M.; An, W.; Xu, L.; Lin, Y.; Su, L.; Liu, X. The arginine methyltransferase PRMT5 and PRMT1 distinctly regulate the degradation of anti-apoptotic protein CFLARL in human lung cancer cells (2019), J. Exp. Clin. Cancer Res., 38, 64 .
Organisms: Homo sapiens
Protein: PRMT1 (Q99873)
Function: physiological function (PRMT5 and PRMT1 are involved in the interaction between CFLARL (a CASP8 and FADD-like apoptosis regulator) and the E3 ligase ITCH. The PRMT5 silencing and PRMT1 overexpression enhance the interaction between CFLARL and ITCH, leading to an altered ubiquitination level and, eventually, the degradation of CFLARL)
Source tissue: lung cancer cell
Application: medicine (PRMT1 and PRMT5 have opposing effects on chemotherapeutic agent-mediated apoptosis in lung cancer cells. The identification of PRMT5 and PRMT1 as CFLARL regulators involved in cellular apoptosis may help in developing new strategies to increase the sensitivity of cancer cells to chemotherapy, which may eventually benefit lung cancer treatments)
Names used: PRMT1

Bonnefond, L.; Stojko, J.; Mailliot, J.; Troffer-Charlier, N.; Cura, V.; Wurtz, J.M.; Cianferani, S.; Cavarelli, J. Functional insights from high resolution structures of mouse protein arginine methyltransferase 6 (2015), J. Struct. Biol., 191, 175-183 .
Organisms: Mus musculus
Protein: Prmt6 (Q6NZB1)
Substrates and products: 2 S-adenosyl-L-methionine + [histone H4R3]-L-arginine -> 2 S-adenosyl-L-homocysteine + [histone H4R3]-Nomega,Nomega-dimethyl-L-arginine; 2 S-adenosyl-L-methionine + [protein]-L-arginine -> 2 S-adenosyl-L-homocysteine + [protein]-Nomega,Nomega-dimethyl-L-arginine (a site of in vitro automethylation of mouse PRMT6 is characterized at position 7)
Function: drug target (PRMT6 is overexpressed in several cancer types and is therefore considered as a potential anti-cancer drug target); physiological function (the enzyme (PRMT6) is a protein arginine methyltransferase involved in transcriptional regulation, human immunodeficiency virus pathogenesis, DNA base excision repair, and cell cycle progression)
Variants: F315L (point mutation of a natural variant)
Crystal structure: sitting-drop vapor-diffusion method at 20°C. Six crystal structures of PRMT6 are solved and refined at 1.34 A for the highest resolution structure.The crystal structures reveal that the folding of the helix aX is required to stabilize a productive active site before methylation of the bound peptide can occur. In the absence of cofactor, metal cations can be found in the catalytic pocket at the expected position of the guanidinium moiety of the target arginine substrate
Cloning: prmt6 is cloned in the pnEA-vHis vector between the NdeI and XhoI restriction sites and used to transform Escherichia coli BL21 (DE3) pRARE2 cells. The resulting recombinant protein harbors an amino-terminal hexahistidine tag followed by a Tobacco etch virus (TEV) protease cleavage site. The protein also contains a F315L point mutation, reported for the entry as a natural variant
Names used: PRMT6; protein arginine methyltransferase 6

Moon, E.K.; Kong, H.H.; Hong, Y.; Lee, H.A.; Quan, F.S. Identification and Characterization of Protein Arginine Methyltransferase 1 in Acanthamoeba castellanii (2017), Korean J. Parasitol., 55, 109-114 .
Organisms: Acanthamoeba castellanii
Protein: A0A0U3T8U3
Function: physiological function (the enzyme plays a critical role in the regulation of encystation)
Expression: up-regulated (expression levels is highly increased after induction of encystation from 24-72 h)
Localisation: cytoplasm; nucleus
Source tissue: cyst; trophozoite
Names used: protein arginine methyltransferase 1

Kaniskan, H.U.e.; Eram, M.S.; Liu, J.; Smil, D.; Martini, M.L.; Shen, Y.; Santhakumar, V.; Brown, P.J.; Arrowsmith, C.; Vedadi, M.; Jin, J. Design and synthesis of selective, small molecule inhibitors of coactivator-associated arginine methyltransferase 1 (CARM1) (2016), MedChemComm, 7, 1793-1796 .
Organisms: Homo sapiens
Protein: CARM1 (Q86X55)
Natural substrates and products: 2 S-adenosyl-L-methionine + [CBP/p300]-L-arginine -> 2 S-adenosyl-L-homocysteine + [CBP/p300]-Nomega,Nomega-dimethyl-L-arginine; 2 S-adenosyl-L-methionine + [histone H3R17]-L-arginine -> 2 S-adenosyl-L-homocysteine + [histone H3R17]-Nomega,Nomega-dimethyl-L-arginine; 2 S-adenosyl-L-methionine + [histone H3R26]-L-arginine -> 2 S-adenosyl-L-homocysteine + [histone H3R26]-Nomega,Nomega-dimethyl-L-arginine; 2 S-adenosyl-L-methionine + [NCOA2]-L-arginine -> 2 S-adenosyl-L-homocysteine + [NCOA2]-Nomega,Nomega-dimethyl-L-arginine; 2 S-adenosyl-L-methionine + [PABP1]-L-arginine -> 2 S-adenosyl-L-homocysteine + [PABP1]-Nomega,Nomega-dimethyl-L-arginine; 2 S-adenosyl-L-methionine + [SAP49]-L-arginine -> 2 S-adenosyl-L-homocysteine + [SAP49]-Nomega,Nomega-dimethyl-L-arginine; 2 S-adenosyl-L-methionine + [SRC-3]-L-arginine -> 2 S-adenosyl-L-homocysteine + [SRC-3]-Nomega,Nomega-dimethyl-L-arginine
Substrates and products: 2 S-adenosyl-L-methionine + [peptide]-L-arginine -> 2 S-adenosyl-L-homocysteine + [peptide]-Nomega,Nomega-dimethyl-L-arginine
Inhibitors (-): N-(3-bromobenzyl)-1-(2-(methylamino)ethyl)piperidin-4-amine (potent and selective inhibitor of CARM1. It is around 20fold selective for CARM1 over PRMT6 and highly selective over PRMT1, PRMT3, PRMT8 as well as PRMT5 and PRMT7)
IC50: 0.000094 mM for N-(3-bromobenzyl)-1-(2-(methylamino)ethyl)piperidin-4-amine (pH and temperature not specified in the publication)
Function: drug target (the enzme is associated with several human cancers including breast, colon, prostate and lung cancers and thus, is a potential oncological target); physiological function (the enzyme (CARM1) functions as a coactivator for various proteins that have been linked to cancer such as p53, NF-kappabeta, beta-catenin, E2F1 and steroid hormone receptor ERalpha. CARM1 is involved in transcriptional activation, cellular differentiation, cell cycle progression, RNA splicing and DNA damage response)
Names used: CARM1; coactivator-associated arginine methyltransferase 1; PRMT4

Yakubu, R.R.; Silmon de Monerri, N.C.; Nieves, E.; Kim, K.; Weiss, L.M. Comparative monomethylarginine proteomics suggests that protein arginine methyltransferase 1 (PRMT1) is a significant contributor to arginine monomethylation in Toxoplasma gondii (2017), Mol. Cell. Proteomics, 16, 567-580 .
Organisms: Toxoplasma gondii
Substrates and products: identification of TgPRMT1 substrates. A number of candidate PRMT1 substrates are identified in this study. A significant proportion of candidate TgPRMT1 substrates localize to the nucleus
Function: physiological function (the enzyme (PRMT1) is important for cell division and growth. The enzyme (PRMT1) is a significant contributor to arginine monomethylation in Toxoplasma gondii)
Names used: PRMT1; protein arginine methyltransferase 1

Shen, Y.; Zhong, J.; Liu, J.; Liu, K.; Zhao, J.; Xu, T.; Zeng, T.; Li, Z.; Chen, Y.; Ding, W.; Wen, G.; Zu, X.; Cao, R. Protein arginine N-methyltransferase2 reverses tamoxifen resistance in breast cancer cells through suppression of ER-alpha36 (2018), Oncol. Rep., 39, 2604-2612 .
Organisms: Homo sapiens
Protein: PRMT2 (P55345)
Function: drug target (investigation of the role of the enzyme (PRMT2) in breast cancer progression and for developing a new endocrine therapeutic strategy for breast cancer patients with tamoxifen resistance); metabolism (tamoxifen treatment induces a decrease in the enzyme (PRMT2) and an increase in ER-alpha36 as well as ER-alpha36-mediated non-genomic effect in MDA-MB-231 cells, which are relatively resistant to tamoxifen by contrast to MCF-7 cells. PRMT2 is able to interact with ER-alpha36 directly, suppress ER-alpha36 and downstream PI3K/Akt and MAPK/ERK signaling, reversing the tamoxifen resistance of breast cancer cells)
Names used: PRMT2; protein arginine N-methyltransferase 2

Favia, A.; Salvatori, L.; Nanni, S.; Iwamoto-Stohl, L.; Valente, S.; Mai, A.; Scagnoli, F.; Fontanella, R.; Totta, P.; Nasi, S.; Illi, B. The protein arginine methyltransferases 1 and 5 affect Myc properties in glioblastoma stem cells (2019), Sci. Rep., 9, 15925 .
Organisms: Homo sapiens
Protein: PRMT1 (Q99873)
Function: physiological function (the protein arginine methyltransferases 1 and 5 affect Myc properties in glioblastoma stem cells. Myc associates with both PRMT1 and PRMT5 being differentially dimethylated. Symmetric (S) by PRMT1 dimethylation protects Myc from degradation, while asymmetric (AS) dimethylation by PRMT5 allows Myc proper turnover. We hypothesize S-Myc as typical of aggressive glioblastoma stem cells, as S-Myc/AS-Myc ratio decreases in differentiating, less aggressive, cells)
Source tissue: HEK-293T cell
Names used: protein arginine methyltransferase 1

Gou, Q.; He, S.; Zhou, Z. Protein arginine N-methyltransferase 1 promotes the proliferation and metastasis of hepatocellular carcinoma cells (2017), Tumour Biol., 39, 1010428317691419.
Organisms: Homo sapiens
Protein: PRMT1 (Q99873)
Function: drug target (protein arginine N-methyltransferase 1 expression is significantly upregulated in hepatocellular carcinoma cell lines and clinical tissues. Downregulation of protein arginine N-methyltransferase 1 in hepatocellular carcinoma cells by small interfering RNA could inhibit cell proliferation, migration, and invasion in vitro. The enzyme may contribute to hepatocellular carcinoma progression and serves as a promising target for the treatment of hepatocellular carcinoma patients); malfunction (knockdown of PRMT1 reverses epithelial-mesenchymal transition in HCC cell lines and inhibits the proliferation of HepG2 and Hep3B cells)
Expression: up-regulated (protein arginine N-methyltransferase 1 expression is significantly upregulated in hepatocellular carcinoma cell lines and clinical tissues)
Names used: PRMT1; protein arginine N-methyltransferase I